Iqgap1: innate immunity interactions
Curated in InnateDB. Organism: Mus musculus.

- Eed interacts with Iqgap1 (physical association). coimmunoprecipitation, stem cell, embryo, PMID 24457600; affinity chromatography technology, PMID 24457600
- Iqgap1 interacts with Rac1 (physical association). anti bait coimmunoprecipitation, insulin secreting cell, insulinoma cell, PMID 19079338
- MEN1 interacts with Iqgap1 (physical association). tandem affinity purification, insulin secreting cell, insulinoma cell, PMID 19079338
- Men1 interacts with Iqgap1 (physical association). anti bait coimmunoprecipitation, insulin secreting cell, insulinoma cell, PMID 19079338
- NPHS1 interacts with Iqgap1 (physical association). pull down, podocyte, PMID 15634346
- Rela interacts with Iqgap1 (physical association; Iqgap1 dna). chromatin immunoprecipitation assay, macrophage, bone marrow, PMID 23932714